LCK (Homo sapiens): relations recorded in NCI Pathway Interaction Database
Pathway Commons derived these pairs by rule from the database's reactions. Any PMIDs belong to those reactions, and may not test the pair.

LCK catalyses a step that follows the step catalysed by AGT [PMID 1883394, 8125934, 9846481, 10677043, 11287959, 11355880 and 11 more]; PIP5K1A [PMID 1374684, 1381348, 1652056, 1708307, 2466336, 2833705 and 177 more]; PIP5K1B [PMID 1374684, 1381348, 1652056, 1708307, 2466336, 2833705 and 180 more]; PIP5K1C [PMID 1374684, 1381348, 1652056, 1708307, 2466336, 2833705 and 180 more]; PTP4A3 [PMID 1883394, 8125934, 9846481, 10677043, 11287959, 11355880 and 11 more].
LCK catalyses a step that precedes the step catalysed by CSF2 [PMID 1652056, 7556092, 7982920, 8052307, 8643691, 9029085 and 34 more]; CSF2RA [PMID 1652056, 7556092, 7982920, 8052307, 8643691, 9029085 and 34 more]; CSF2RB [PMID 1652056, 7556092, 7982920, 8052307, 8643691, 9029085 and 34 more]; INPP5D [PMID 1374684, 1381348, 1652056, 2466336, 2833705, 7543144 and 164 more]; INPPL1 [PMID 1374684, 1381348, 1652056, 2466336, 2833705, 7543144 and 164 more].